enviPath rule 1-Oxo 2- or 3-ene derivative > 1-Oxo-3-hydroxy derivative: [#6,#8,#16:7]-[#6:5](=[O:6])-[#6:4]-[#6;!$(C(=C)(O)CC([#6,#8,#16])=O):1]=[#6;A:2]>>[#6:2]-[#6:1](-[OH1])-[#6:4]-[#6:5](-[#6,#8,#16:7])=[O:6]

[#6,#8,#16:7]-[#6:5](=[O:6])-[#6:4]-[#6;!$(C(=C)(O)CC([#6,#8,#16])=O):1]=[#6;A:2]
[$(OC1C=CC=CC1O),$([O-]C(=O)C=CC=CC([O-])=O)]
[#6:2]-[#6:1](-[OH1])-[#6:4]-[#6:5](-[#6,#8,#16:7])=[O:6]